Caption: Folate one-carbon metabolism (FOCM) and methionine cycle (Met cycle) is a major metabolic pathway involving many biomolecules involved in multiple metabolic pathways vital to cell survival, cell growth and proliferation, and cell differentiation. The participating biomolecules include different forms of folates, B-vitamins, betaine, choline, serine, glycine, threonine, and methionine for FOCM/Met metabolism, and glucose to genearate energy for the metabolic processes. Biomolecules breaking down from food by maternal digestive enzymes will be absorbed by maternal enterocytes. Absorbed biomolecules will be transported into maternal circulation to supply maternal cells and organs and also to the developing embryo via the placenta during pregnancy. FOCM biomolecules transported into cells will be utilized by the FOCM/Met cycle enzymes producing important substrates for the downstream network of metabolic pathways including purine and pyrimidine synthesis, glycine cleavage, NADPH/NADP synthesis, peroxides transsulfuration, protein synthesis, phospholipid synthesis, and transmethylation of DNA, RNA and protein. Ser – serine, Gly – glycine, Thr –threonine, Met – methionine, Hcy – homocysteine, SAM – S-adenosyl-methionine, THF –tetrahydrofolate, fTHF– formyl-THF, CH2THF – methylene-THF, CH3THF- methyl-THF. B-vitamins: B2- riboflavin, B6 - pyridoxine, B9 – folic acid or THF, B12 – cobalamins, PE - phosphatidylethanolamine, PS - phosphatidylserine, PC - phosphatidylcholine.
Paper: Finding the Genetic Mechanisms of Folate Deficiency and Neural Tube Defects – Leaving no Stone Unturned. KS Au, et al. Am J Med Genet A. ;173(11):3042-3057. PMC5650505, F1
Pathway figure: Finding the Genetic Mechanisms of Folate Deficiency and Neural Tube Defects – Leaving no Stone Unturned
